Operon: aroF to aroH operon
Species: Bacillus subtilis 168
Database: SubtiWiki

Genes in order:
1. aroF (BSU_22710): chorismate synthase
2. aroB (BSU_22700): 3-dehydroquinate synthase
3. aroH (BSU_22690): chorismate mutase (isozymes 1 and 2)
